Organism: Arabidopsis thaliana
Source: PlantGSEA

Genes (64):
- MYB23 (myb domain protein 23)
- ETC1 (Homeodomain-like superfamily protein)
- AT4G32460 (choice-of-anchor C domain protein, putative (Protein of unknown function, DUF642))
- P4H13 (2-oxoglutarate (2OG) and Fe(II)-dependent oxygenase superfamily protein)
- AGL12 (AGAMOUS-like 12)
- AT1G25460 (NAD(P)-binding Rossmann-fold superfamily protein)
- AT5G40960 (transmembrane protein, putative (DUF 3339))
- NAC13 (NAC domain protein 13)
- SGP1 (Ras-related small GTP-binding family protein)
- CYSD1 (cysteine synthase D1)
- AT3G49220 (Plant invertase/pectin methylesterase inhibitor superfamily)
- AT3G61820 (Eukaryotic aspartyl protease family protein)
- AT2G35585 (cystic fibrosis transmembrane conductance regulator)
- GL3 (basic helix-loop-helix (bHLH) DNA-binding superfamily protein)
- AT5G11020 (Protein kinase superfamily protein)
- BGLU18 (beta glucosidase 18)
- ALMT12 (aluminum-activated, malate transporter 12)
- AGP13 (arabinogalactan protein 13)
- SOT16 (sulfotransferase 16)
- MEE62 (Leucine-rich repeat protein kinase family protein)
- AT5G47550 (Cystatin/monellin superfamily protein)
- TRY (Homeodomain-like superfamily protein)
- AT1G16360 (LEM3 (ligand-effect modulator 3) family protein / CDC50 family protein)
- MYB66 (myb domain protein 66)
- LTPG1 (glycosylphosphatidylinositol-anchored lipid protein transfer 1)
- AT5G46670 (Cysteine/Histidine-rich C1 domain family protein)
- AT2G45220 (Plant invertase/pectin methylesterase inhibitor superfamily)
- RBK1 (ROP binding protein kinases 1)
- AT4G17215 (Pollen Ole e 1 allergen and extensin family protein)
- AT3G16800 (Protein phosphatase 2C family protein)
- MYB30 (myb domain protein 30)
- AT2G42060 (Cysteine/Histidine-rich C1 domain family protein)
- AT3G29410 (Terpenoid cyclases/Protein prenyltransferases superfamily protein)
- PTR1 (peptide transporter 1)
- HTH (Glucose-methanol-choline (GMC) oxidoreductase family protein)
- CPC (Homeodomain-like superfamily protein)
- ICE1 (basic helix-loop-helix (bHLH) DNA-binding superfamily protein)
- GBF6 (G-box binding factor 6)
- ATLP-1 (Pathogenesis-related thaumatin superfamily protein)
- AT2G41380 (S-adenosyl-L-methionine-dependent methyltransferases superfamily protein)
- GL2 (HD-ZIP IV family of homeobox-leucine zipper protein with lipid-binding START domain-containing protein)
- AT3G54400 (Eukaryotic aspartyl protease family protein)
- AT3G01930 (Major facilitator superfamily protein)
- AT1G66800 (NAD(P)-binding Rossmann-fold superfamily protein)
- AT1G66460 (Protein kinase superfamily protein)
- NPC2 (non-specific phospholipase C2)
- CYP71B6 (cytochrome p450 71b6)
- GSTU11 (glutathione S-transferase TAU 11)
- TTG2 (WRKY family transcription factor family protein)
- XTH33 (xyloglucan:xyloglucosyl transferase 33)
- KCS5 (3-ketoacyl-CoA synthase 5)
- AT3G19320 (Leucine-rich repeat (LRR) family protein)
- AT5G43040 (Cysteine/Histidine-rich C1 domain family protein)
- ERD6 (Major facilitator superfamily protein)
- AT1G06550 (ATP-dependent caseinolytic (Clp) protease/crotonase family protein)
- NAC102 (NAC domain containing protein 102)
- FLS3 (flavonol synthase 3)
- TBL38 (TRICHOME BIREFRINGENCE-LIKE 38)
- AT5G66590 (CAP (Cysteine-rich secretory proteins, Antigen 5, and Pathogenesis-related 1 protein) superfamily protein)
- EXPA10 (expansin A10)
- AT2G32280 (GPI inositol-deacylase C, putative (DUF1218))
- XTH17 (xyloglucan endotransglucosylase/hydrolase 17)
- AT4G22280 (F-box/RNI-like superfamily protein)
- AT5G16030 (mental retardation GTPase activating protein)

Gene list: NON-HAIR_ROOT_EPIDERMAL_CELL
PO:0000263 non-hair root epidermal cell
Authors: TAIR workers
Collection: PO
